andrographolide
Rattus norvegicus, Comparative Toxicogenomics Database, MeSH C030419

Andrographolide results in decreased expression of mRNA:
- Acta2, Col1a1, Col1a2, Col3a1 (PMID 29355602)
- Cyp2c11, Cyp3a23-3a1 (PMID 19041297)

Andrographolide results in increased expression of mRNA:
- Gclc, Gclm, Hmox1, Sod1 (PMID 25110055)
- Cyp1a2 (PMID 19041297)

Andrographolide results in increased expression of protein:
- Gclc, Gclm, Hmox1, Sod1 (PMID 25110055)
- Nqo1 (PMID 29355602)

Andrographolide results in decreased expression of protein:
- Acta2 (PMID 29355602)
- Cyp2c11 (PMID 19041297)

Andrographolide results in increased activity of protein:
- Gsr, Nfe2l2 (PMID 25110055)

Interactions in context:
- andrographolide inhibits the reaction [Bleomycin results in increased expression of ACTA2 protein] (PMID 31706003)
- andrographolide inhibits the reaction [Copper Sulfate results in decreased expression of and results in increased cleavage of BID protein] (PMID 20946909)
- andrographolide promotes the reaction [Penicillamine inhibits the reaction [Copper Sulfate results in decreased expression of and results in increased cleavage of BID protein]] (PMID 20946909)
- Penicillamine promotes the reaction [andrographolide inhibits the reaction [Copper Sulfate results in decreased expression of and results in increased cleavage of BID protein]] (PMID 20946909)
- andrographolide inhibits the reaction [Copper Sulfate results in increased cleavage of CASP3 protein] (PMID 20946909)
- andrographolide promotes the reaction [Penicillamine inhibits the reaction [Copper Sulfate results in increased cleavage of CASP3 protein]] (PMID 20946909)
- Penicillamine promotes the reaction [andrographolide inhibits the reaction [Copper Sulfate results in increased cleavage of CASP3 protein]] (PMID 20946909)
- andrographolide inhibits the reaction [Copper Sulfate results in increased activity of CASP8 protein] (PMID 20946909)
- andrographolide inhibits the reaction [Copper Sulfate results in increased activity of CASP9 protein] (PMID 20946909)
- andrographolide promotes the reaction [Penicillamine inhibits the reaction [Copper Sulfate results in increased activity of CASP9 protein]] (PMID 20946909)
- Penicillamine promotes the reaction [andrographolide inhibits the reaction [Copper Sulfate results in increased activity of CASP9 protein]] (PMID 20946909)
- andrographolide inhibits the reaction [Freund's Adjuvant results in decreased activity of CAT protein] (PMID 32061742)
- andrographolide inhibits the reaction [Freund's Adjuvant results in increased expression of CXCL2 protein] (PMID 32061742)
- andrographolide affects the reaction [CYP1A2 protein results in increased metabolism of Theophylline] (PMID 20096675)
- andrographolide inhibits the reaction [Freund's Adjuvant results in increased expression of ELANE protein] (PMID 32061742)
- andrographolide inhibits the reaction [Lipopolysaccharides results in increased expression of IL2 protein] (PMID 38229310)
- andrographolide inhibits the reaction [Freund's Adjuvant results in increased expression of IL6 protein] (PMID 32061742)
- andrographolide inhibits the reaction [Lipopolysaccharides results in increased expression of IL6 protein] (PMID 38229310)
- andrographolide inhibits the reaction [Freund's Adjuvant results in increased expression of MPO protein] (PMID 32061742)
- andrographolide inhibits the reaction [Lipopolysaccharides results in increased activity of NOS2 protein] (PMID 38229310)
- andrographolide inhibits the reaction [Lipopolysaccharides results in decreased activity of NOS3 protein] (PMID 38229310)
- andrographolide inhibits the reaction [Bleomycin results in increased expression of S100A4 protein] (PMID 31706003)
- andrographolide inhibits the reaction [Bleomycin results in increased expression of TGFB1 protein] (PMID 31706003)
- andrographolide inhibits the reaction [Copper Sulfate results in increased expression of TNF protein] (PMID 20946909)
- andrographolide inhibits the reaction [Freund's Adjuvant results in increased expression of TNF protein] (PMID 32061742)
- andrographolide inhibits the reaction [Lipopolysaccharides results in increased expression of TNF protein] (PMID 38229310)

Effects on cell and tissue processes:
- andrographolide inhibits the reaction [Freund's Adjuvant results in increased behavioral response to pain], in Hindlimb, Foot (PMID 32061742)
- andrographolide results in decreased cellular lipid catabolic process, in Liver (PMID 25110055)
- andrographolide results in decreased cellular lipid catabolic process, in Kidney (PMID 25110055)
- andrographolide results in decreased cellular lipid catabolic process, in Erythrocytes (PMID 25110055)
- andrographolide inhibits the reaction [Bleomycin results in increased collagen fibril organization], in Lung (PMID 31706003)
- andrographolide inhibits the reaction [[Lipopolysaccharides results in increased detection of oxidative stress] which results in decreased abundance of Glutathione], in Aorta (PMID 38229310)
- andrographolide inhibits the reaction [[Lipopolysaccharides results in increased detection of oxidative stress] which results in increased abundance of Malondialdehyde], in Aorta (PMID 38229310)
- andrographolide inhibits the reaction [[Lipopolysaccharides results in increased detection of oxidative stress] which results in increased abundance of Reactive Oxygen Species], in Aorta (PMID 38229310)
- andrographolide results in increased glutathione biosynthetic process, in Heart (PMID 25110055)
- andrographolide inhibits the reaction [Freund's Adjuvant results in increased glutathione metabolic process], in Hindlimb, Foot (PMID 32061742)
- andrographolide inhibits the reaction [[Freund's Adjuvant results in increased glutathione metabolic process] which results in decreased abundance of Glutathione], in Hindlimb, Foot (PMID 32061742)
- andrographolide results in increased glutathione peroxidase activity, in Kidney (PMID 25110055)
- andrographolide results in increased glutathione transferase activity, in Liver (PMID 25110055)
- andrographolide results in increased glutathione transferase activity, in Heart (PMID 25110055)
- andrographolide inhibits the reaction [Freund's Adjuvant results in increased lipid oxidation], in Hindlimb, Foot (PMID 32061742)
- andrographolide inhibits the reaction [[Freund's Adjuvant results in increased lipid oxidation] which results in increased abundance of Malondialdehyde], in Hindlimb, Foot (PMID 32061742)
- andrographolide inhibits the reaction [Freund's Adjuvant results in increased negative regulation of multicellular organism growth], in Body Regions (PMID 32061742)
- andrographolide results in increased negative regulation of reactive oxygen species biosynthetic process, in Hepatic Stellate Cells, Cell Line (PMID 29355602)
- andrographolide inhibits the reaction [Freund's Adjuvant results in increased negative regulation of superoxide dismutase activity], in Hindlimb, Foot (PMID 32061742)
- andrographolide inhibits the reaction [[Lipopolysaccharides results in increased nitric oxide metabolic process] which results in increased abundance of Nitric Oxide], in Aorta (PMID 38229310)
- andrographolide results in increased positive regulation of cell death, in Pituitary Gland, Cell Line, Tumor (PMID 31566444)
- andrographolide inhibits the reaction [Freund's Adjuvant results in increased positive regulation of neutrophil chemotaxis], in Hindlimb, Foot (PMID 32061742)
- andrographolide inhibits the reaction [Freund's Adjuvant results in increased positive regulation of nitric oxide biosynthetic process], in Hindlimb, Foot (PMID 32061742)
- andrographolide inhibits the reaction [[Freund's Adjuvant results in increased positive regulation of nitric oxide biosynthetic process] which results in increased abundance of Nitrogen Oxides], in Hindlimb, Foot (PMID 32061742)
- andrographolide results in increased positive regulation of protein import into nucleus, in Hepatic Stellate Cells, Cell Line (PMID 29355602)
- [andrographolide results in increased positive regulation of protein import into nucleus] which affects the localization of NFE2L2 protein, in Hepatic Stellate Cells, Cell Line (PMID 29355602)
- andrographolide inhibits the reaction [Lipopolysaccharides results in decreased superoxide dismutase activity], in Aorta (PMID 38229310)
- andrographolide results in increased superoxide dismutase activity, in Liver (PMID 25110055)
- andrographolide results in increased superoxide dismutase activity, in Kidney (PMID 25110055)
- andrographolide results in increased superoxide dismutase activity, in Erythrocytes (PMID 25110055)
- andrographolide results in increased superoxide dismutase activity, in Heart (PMID 25110055)
